Equation: N-(carboxymethyl)-D-alanine + NAD(+) + H2O = glycine + pyruvate + NADH + H(+)
Left side:
- N-(carboxymethyl)-D-alanine [N-(carboxylatomethyl)-D-alanine]: CHEBI:57773; formula C5H8NO4, charge -1; SMILES C[C@@H]([NH2+]CC(=O)[O-])C(=O)[O-]
- NAD(+) [NAD(1−)]: CHEBI:57540; formula C21H26N7O14P2, charge -1; SMILES NC(=O)c1ccc[n+]([C@@H]2O[C@H](COP(=O)([O-])OP(=O)([O-])OC[C@H]3O[C@@H](n4cnc5c(N)ncnc54)[C@H](O)[C@@H]3O)[C@@H](O)[C@H]2O)c1
- H2O [water]: CHEBI:15377; formula H2O, charge 0; SMILES O
Right side:
- glycine [glycine zwitterion]: CHEBI:57305; formula C2H5NO2, charge 0; SMILES [NH3+]CC(=O)[O-]
- pyruvate: CHEBI:15361; formula C3H3O3, charge -1; SMILES CC(=O)C(=O)[O-]
- NADH [NADH(2−)]: CHEBI:57945; formula C21H27N7O14P2, charge -2; SMILES NC(=O)C1=CN([C@@H]2O[C@H](COP(=O)([O-])OP(=O)([O-])OC[C@H]3O[C@@H](n4cnc5c(N)ncnc54)[C@H](O)[C@@H]3O)[C@@H](O)[C@H]2O)C=CC1
- H(+) [hydron]: CHEBI:15378; formula H, charge 1; SMILES [H+]
Reaction SMILES (left to right): C[C@@H]([NH2+]CC(=O)[O-])C(=O)[O-].NC(=O)C1=CC=C[N+]([C@@H]2O[C@H](COP(=O)([O-])OP(=O)([O-])OC[C@H]3O[C@@H](N4C=NC5=C4N=CN=C5N)[C@H](O)[C@@H]3O)[C@@H](O)[C@H]2O)=C1.[H]O[H]>>[NH3+]CC(=O)[O-].CC(=O)C(=O)[O-].NC(=O)C1=CN([C@@H]2O[C@H](COP(=O)([O-])OP(=O)([O-])OC[C@H]3O[C@@H](N4C=NC5=C4N=CN=C5N)[C@H](O)[C@@H]3O)[C@@H](O)[C@H]2O)C=CC1.[H+]
Status: approved, chemically balanced.

Enzyme classification: EC 1.5.1.22, strombine dehydrogenase
Gene Ontology function: GO:0050305 strombine dehydrogenase activity
Cross-references: MetaCyc STROMBINE-DEHYDROGENASE-RXN; KEGG R00368; MetaCyc STROMBINE-DEHYDROGENASE-RXN
Comment: Published in: Dando, P.R. Strombine [N-(carboxymethyl)-D-alanine] dehydrogenase and alanopine [meso-N-(1-carboxyethyl)-alanine dehydrogenase from the mussel Mytilus edulis L. Biochem. Soc. Trans. 9 (1981) 297–298.
Rhea entry RHEA:14061.
